CIITA
Organism: Homo sapiens
Source: CancerGeneCensus, translocation partner

Members (6):
- CD274, PDCD1LG2, PIERCE2, RALGDS, RMI2, SNX29